MNXR165499: reaction in the MetaNetX namespace

Reaction: 2 H(+) (MNXM1) + (1S,4S)-2,5-dichloro-2,5-cyclohexadiene-1,4-diol (MNXM4960) + 2 chloride (MNXM735978) = (3R,6R)-1,3,4,6-tetrachlorocyclohexa-1,4-diene (MNXM733888) + 2 H2O (WATER)
Mass and charge balanced.
Compounds:
- H(+) (MNXM1; mnx:PROTON), H, charge 1, SMILES [H+]
- (1S,4S)-2,5-dichloro-2,5-cyclohexadiene-1,4-diol (MNXM4960; metacycM:25-DDOL), C6H6Cl2O2, charge 0, SMILES O[C@H]1C=C(Cl)[C@@H](O)C=C1Cl
- chloride (MNXM735978; chebi:17996), Cl, charge -1, SMILES [Cl-]
- (3R,6R)-1,3,4,6-tetrachlorocyclohexa-1,4-diene (MNXM733888; chebi:18904), C6H4Cl4, charge 0, SMILES ClC1=C[C@@H](Cl)C(Cl)=C[C@H]1Cl
- H2O (WATER; mnx:WATER), H2O, charge 0, SMILES [H]O[H]

The same reaction in each source database:
- Rhea 11944: (3R,6R)-1,3,4,6-tetrachlorocyclohexa-1,4-diene + 2 H2O = 2,5-dichlorocyclohexa-2,5-dien-1,4-diol + 2 chloride + 2 H(+)
